hsf4 (ZFIN:ZDB-GENE-050306-18)
GO-CAM causal activity model. Organism: Danio rerio.

Annotated activities:
- hsf4 acts causally upstream of or within lens fiber cell differentiation [mutant phenotype: PMID 23507146]
- hsf4 acts causally upstream of or within lens morphogenesis in camera-type eye [mutant phenotype: PMID 22587838]
- hsf4 acts causally upstream of or within positive regulation of deoxyribonuclease activity [mutant phenotype: PMID 23507146]
- hsf4 acts causally upstream of or within regulation of lens fiber cell differentiation [mutant phenotype: PMID 28981088]
- hsf4 has sequence-specific DNA binding [direct assay: PMID 22528049]